lariciresinol
Homo sapiens, Comparative Toxicogenomics Database, MeSH C060282

Lariciresinol results in decreased expression of protein:
- BASP1, HP, HSPB1, TMOD2, TUBA1A (PMID 27417256)

Lariciresinol results in increased expression of protein:
- ANXA1, GALE, GAPDHS, UBC (PMID 27417256)

Effects on cell and tissue processes:
- lariciresinol results in increased apoptotic process, in Hep G2 Cells (PMID 27417256)
- lariciresinol results in decreased cell population proliferation, in Hep G2 Cells (PMID 27417256)
- lariciresinol results in increased negative regulation of mitotic cell cycle, in Hep G2 Cells (PMID 27417256)
- lariciresinol results in increased protein ubiquitination, in Hep G2 Cells (PMID 27417256)
- lariciresinol inhibits the reaction [Caffeine results in increased proton export across plasma membrane], in Stomach, Cell Line, Tumor (PMID 28525714)
